GNB1L: pathway-derived functional interactions
Reactome functional interaction network. Organism: Homo sapiens.

- GNB1L is acted on by [expression control] BCL3, MYC, SIRT6, TAF1.